One subsystem of iECD_1391, a genome-scale metabolic model of Escherichia coli BL21(DE3): 15 reactions and 14 genes.

reaction | equation | compartment | EC | gene rule | PMID
Nicotinamide riboside transport | N Ribosylnicotinamide [periplasm] → N Ribosylnicotinamide [cytosol] | several | - | pnuC | -
Octadecanoate transport via proton symport | H+ [periplasm] + Octadecanoate (n-C18:0) [periplasm] → H+ [cytosol] + Octadecanoate (n-C18:0) [cytosol] | several | - | vacJ | -
L-gulonate transport | L-gulonate [extracellular space] ⇌ L-gulonate [periplasm] | several | - | phoE or ompN or ompC | -
Tetradecanoate transport via proton symport | H+ [periplasm] + Tetradecanoate (n-C14:0) [periplasm] → H+ [cytosol] + Tetradecanoate (n-C14:0) [cytosol] | several | - | yfdC | -
Dodecanoate transport via proton symport | Dodecanoate (n-C12:0) [periplasm] + H+ [periplasm] → Dodecanoate (n-C12:0) [cytosol] + H+ [cytosol] | several | - | yfdC | -
Myo-inositol transport | H+ [periplasm] + Myo-Inositol [periplasm] → H+ [cytosol] + Myo-Inositol [cytosol] | several | - | - | -
Inositol transport in via proton symport | H+ [extracellular space] + Myo-Inositol [extracellular space] ⇌ H+ [cytosol] + Myo-Inositol [cytosol] | several | - | - | -
4-hydroxy-L-threonine transport | 4-Hydroxy-L-threonine [extracellular space] ⇌ 4-Hydroxy-L-threonine [periplasm] | several | - | phoE or ompN or ompC | -
Tricarballylate transport into periplasm | Tricarballylate [extracellular space] → Tricarballylate [periplasm] | several | - | - | -
L-leucine transport in via sodium symport | L-Leucine [periplasm] + Sodium [periplasm] ⇌ L-Leucine [cytosol] + Sodium [cytosol] | several | - | brnQ | -
Octadecenoate transport via proton symport | H+ [periplasm] + Octadecenoate (n-C18:1) [periplasm] → H+ [cytosol] + Octadecenoate (n-C18:1) [cytosol] | several | - | vacJ | -
Glycine betaine transport via proton symport (periplasm) | Glycine betaine [periplasm] + H+ [periplasm] ⇌ Glycine betaine [cytosol] + H+ [cytosol] | several | - | proP | -
Hexadecanoate transport via proton symport | H+ [periplasm] + Hexadecanoate (n-C16:0) [periplasm] → H+ [cytosol] + Hexadecanoate (n-C16:0) [cytosol] | several | - | fadL | -
1-deoxy-d-xyluose transport | 1-deoxy-D-xylulose [extracellular space] ⇌ 1-deoxy-D-xylulose [periplasm] | several | - | phoE or ompN or ompC | -
Chitobiose transport via PTS | Chitobiose [periplasm] + Phosphoenolpyruvate [cytosol] → Chitobiose-6-phosphate [cytosol] + Pyruvate [cytosol] | several | - | celC and celA and celB and ptsH and ptsI | - Closed in the default model.

Subsystem: Transport